Thiazides
Mus musculus, Comparative Toxicogenomics Database, MeSH D049971

Interactions in context:
- Thiazides inhibits the reaction [[NEDD4L gene mutant form results in increased susceptibility to Sodium, Dietary] which results in increased abundance of Calcium] (PMID 23348737)
